Drug: Haemophilus b conjugate vaccine (tetanus toxoid conjugate)
KEGG drug D09189
Also called: Haemophilus influenzae type b conjugate vaccine; Acthib (TN); Hiberix (TN)

Efficacy:
- Antiviral, Active immunization

Classification:
- Anatomical Therapeutic Chemical (ATC) classification > J ANTIINFECTIVES FOR SYSTEMIC USE > J07 VACCINES > J07A BACTERIAL VACCINES > J07AG Haemophilus influenzae b vaccines > J07AG51 Haemophilus influenzae b, combinations with toxoids
- USP drug classification > Immunological Agents > Vaccines > Haemophilus Influenzae Type B (Hib) > Haemophilus influenzae Type B Vaccine, PRP-T Conjugate
- Therapeutic category of drugs in Japan > 6  Agents against pathologic organisms and parasites > 63  Biological preparations > 631  Vaccines > 6311  Bacterial vaccines
- New drug approvals in Japan [br08318.html] > Drugs with new active ingredients

Comment:
- Therapeutic category: 6311
- ATC code: J07AG51
- Product: D09189<JP/US>

Cross-references:
- PubChem: 96025869
